Blood Glucose (part 10 of 11)
Rattus norvegicus, Comparative Toxicogenomics Database, MeSH D001786

- Prasugrel Hydrochloride inhibits the reaction [[[Oxygen deficiency co-treated with Blood Glucose deficiency] results in increased lipid oxidation] which results in increased abundance of Malondialdehyde], in Hippocampus (PMID 34174262)
- Streptozocin promotes the reaction [[Oxygen deficiency co-treated with Blood Glucose deficiency] results in increased lipid oxidation], in Myocytes, Cardiac (PMID 30611788)
- Streptozocin promotes the reaction [[[Oxygen deficiency co-treated with Blood Glucose deficiency] results in increased lipid oxidation] which results in increased abundance of Malondialdehyde], in Myocytes, Cardiac (PMID 30611788)
- zinc protoporphyrin promotes the reaction [[[[Oxygen deficiency co-treated with Blood Glucose deficiency] co-treated with [Oxygen co-treated with Blood Glucose]] co-treated with Ethanol] results in increased lipid oxidation], in Liver (PMID 26747958)
- zinc protoporphyrin promotes the reaction [[[[[Oxygen deficiency co-treated with Blood Glucose deficiency] co-treated with [Oxygen co-treated with Blood Glucose]] co-treated with Ethanol] results in increased lipid oxidation] which results in increased abundance of Malondialdehyde], in Liver (PMID 26747958)
- [Blood Glucose deficiency co-treated with Oxygen deficiency] results in decreased mitochondrial genome maintenance, in Sensorimotor Cortex (PMID 27693381)
- [Blood Glucose deficiency co-treated with Oxygen deficiency] results in decreased mitochondrial genome maintenance, in Corpus Striatum (PMID 27693381)
- [Oxygen deficiency co-treated with Blood Glucose deficiency] results in increased negative regulation of ATP biosynthetic process, in Liver (PMID 24898700)
- Rosiglitazone inhibits the reaction [[Oxygen deficiency co-treated with Blood Glucose deficiency] results in increased negative regulation of ATP biosynthetic process], in Liver (PMID 24898700)
- [Oxygen deficiency co-treated with Blood Glucose deficiency] results in increased negative regulation of cAMP-dependent protein kinase activity, in Hippocampus (PMID 34174262)
- Prasugrel Hydrochloride inhibits the reaction [[Oxygen deficiency co-treated with Blood Glucose deficiency] results in increased negative regulation of cAMP-dependent protein kinase activity], in Hippocampus (PMID 34174262)
- [Blood Glucose deficiency co-treated with Oxygen deficiency] results in increased negative regulation of digestive system process, in Gastrointestinal Tract (PMID 29427784)
- Blood Glucose deficiency results in increased negative regulation of flagellated sperm motility, in Spermatozoa (PMID 33642517)
- [[Oxygen deficiency co-treated with Blood Glucose deficiency] co-treated with Indomethacin] results in increased negative regulation of gastric mucosal blood circulation, in Stomach (PMID 11567657)
- [[Oxygen deficiency co-treated with Blood Glucose deficiency] co-treated with Resveratrol] results in increased negative regulation of gastric mucosal blood circulation, in Stomach (PMID 11567657)
- [[Oxygen deficiency co-treated with Blood Glucose deficiency] co-treated with rofecoxib] results in increased negative regulation of gastric mucosal blood circulation, in Stomach (PMID 11567657)
- [Oxygen deficiency co-treated with Blood Glucose deficiency] results in increased negative regulation of gastric mucosal blood circulation, in Stomach (PMID 11567657)
- cardamonin inhibits the reaction [[Oxygen deficiency co-treated with Blood Glucose deficiency] results in increased negative regulation of nitric oxide biosynthetic process], in Liver (PMID 28966130)
- [Oxygen deficiency co-treated with Blood Glucose deficiency] results in increased negative regulation of nitric oxide biosynthetic process, in Liver (PMID 28966130)
- Atorvastatin inhibits the reaction [[Oxygen deficiency co-treated with Blood Glucose deficiency] results in increased negative regulation of protein kinase B signaling], in Myocytes, Cardiac (PMID 24721408)
- [Oxygen deficiency co-treated with Blood Glucose deficiency] results in increased negative regulation of protein kinase B signaling, in Myocytes, Cardiac (PMID 24721408)
- [Antagomirs results in decreased expression of MIR30C1 mRNA] promotes the reaction [[[Oxygen deficiency co-treated with Blood Glucose deficiency] co-treated with [Oxygen co-treated with Blood Glucose]] results in increased negative regulation of superoxide dismutase activity], in Myocardium (PMID 34217758)
- breviscapine inhibits the reaction [[Oxygen deficiency co-treated with Blood Glucose deficiency] results in increased negative regulation of superoxide dismutase activity], in Liver (PMID 27363631)
- diosmetin inhibits the reaction [[Oxygen deficiency co-treated with Blood Glucose deficiency] results in increased negative regulation of superoxide dismutase activity], in Brain (PMID 35191607)
- MIR30C1 mRNA inhibits the reaction [[[Oxygen deficiency co-treated with Blood Glucose deficiency] co-treated with [Oxygen co-treated with Blood Glucose]] results in increased negative regulation of superoxide dismutase activity], in Myocardium (PMID 34217758)
- [[Oxygen deficiency co-treated with Blood Glucose deficiency] co-treated with [Oxygen co-treated with Blood Glucose]] results in increased negative regulation of superoxide dismutase activity, in Myocardium (PMID 34217758)
- [Oxygen deficiency co-treated with Blood Glucose deficiency] results in increased negative regulation of superoxide dismutase activity, in Liver (PMID 27363631)
- [Oxygen deficiency co-treated with Blood Glucose deficiency] results in increased negative regulation of superoxide dismutase activity, in Myocytes, Cardiac (PMID 30611788)
- [Oxygen deficiency co-treated with Blood Glucose deficiency] results in increased negative regulation of superoxide dismutase activity, in Brain (PMID 35191607)
- Streptozocin promotes the reaction [[Oxygen deficiency co-treated with Blood Glucose deficiency] results in increased negative regulation of superoxide dismutase activity], in Myocytes, Cardiac (PMID 30611788)
- 5,10,15,20-tetrakis(4-sulfonatophenyl)porphyrinato iron(III) chloride inhibits the reaction [[Oxygen deficiency co-treated with Blood Glucose deficiency] results in increased peptidyl-tyrosine modification], in Myocardium (PMID 21113057)
- [Oxygen deficiency co-treated with Blood Glucose deficiency] results in increased peptidyl-tyrosine modification, in Myocardium (PMID 21113057)
- [Antagomirs results in decreased expression of MIR30C1 mRNA] promotes the reaction [[[Oxygen deficiency co-treated with Blood Glucose deficiency] co-treated with [Oxygen co-treated with Blood Glucose]] results in increased positive regulation of apoptotic process], in Myocardium (PMID 34217758)
- Atorvastatin inhibits the reaction [[Oxygen deficiency co-treated with Blood Glucose deficiency] results in increased positive regulation of apoptotic process], in Myocytes, Cardiac (PMID 24721408)
- [Blood Glucose deficiency co-treated with Oxygen deficiency] results in increased positive regulation of apoptotic process, in Kidney (PMID 25322861)
- diosmetin inhibits the reaction [[Oxygen deficiency co-treated with Blood Glucose deficiency] results in increased positive regulation of apoptotic process], in Brain (PMID 35191607)
- MFN2 protein inhibits the reaction [[Oxygen deficiency co-treated with Blood Glucose deficiency] results in increased positive regulation of apoptotic process], in Liver (PMID 24898700)
- MIR30C1 mRNA inhibits the reaction [[[Oxygen deficiency co-treated with Blood Glucose deficiency] co-treated with [Oxygen co-treated with Blood Glucose]] results in increased positive regulation of apoptotic process], in Myocardium (PMID 34217758)
- N-(oxo-5,6-dihydrophenanthridin-2-yl)-N,N-dimethylacetamide hydrochloride inhibits the reaction [[Oxygen deficiency co-treated with Blood Glucose deficiency] results in increased positive regulation of apoptotic process], in Lung (PMID 25221900)
- [[Oxygen deficiency co-treated with Blood Glucose deficiency] co-treated with [Oxygen co-treated with Blood Glucose]] results in increased positive regulation of apoptotic process, in Hepatocytes (PMID 27064547)
- [[Oxygen deficiency co-treated with Blood Glucose deficiency] co-treated with [Oxygen co-treated with Blood Glucose]] results in increased positive regulation of apoptotic process, in Myocardium (PMID 34217758, 34351043)
- [Oxygen deficiency co-treated with Blood Glucose deficiency] results in increased positive regulation of apoptotic process, in Kidney (PMID 25214260)
- [Oxygen deficiency co-treated with Blood Glucose deficiency] results in increased positive regulation of apoptotic process, in Liver (PMID 24898700)
- [Oxygen deficiency co-treated with Blood Glucose deficiency] results in increased positive regulation of apoptotic process, in Myocytes, Cardiac (PMID 24721408, 30611788)
- [Oxygen deficiency co-treated with Blood Glucose deficiency] results in increased positive regulation of apoptotic process, in Lung (PMID 25221900)
- [Oxygen deficiency co-treated with Blood Glucose deficiency] results in increased positive regulation of apoptotic process, in Brain (PMID 35191607)
- PHLDA3 protein promotes the reaction [[[Oxygen deficiency co-treated with Blood Glucose deficiency] co-treated with [Oxygen co-treated with Blood Glucose]] results in increased positive regulation of apoptotic process], in Myocardium (PMID 34351043)
- Resveratrol inhibits the reaction [[[Oxygen deficiency co-treated with Blood Glucose deficiency] co-treated with [Oxygen co-treated with Blood Glucose]] results in increased positive regulation of apoptotic process], in Hepatocytes (PMID 27064547)
- Rosiglitazone inhibits the reaction [[Oxygen deficiency co-treated with Blood Glucose deficiency] results in increased positive regulation of apoptotic process], in Liver (PMID 24898700)
- RSVA314 inhibits the reaction [[Oxygen deficiency co-treated with Blood Glucose deficiency] results in increased positive regulation of apoptotic process], in Kidney (PMID 25214260)
- RSVA405 inhibits the reaction [[Oxygen deficiency co-treated with Blood Glucose deficiency] results in increased positive regulation of apoptotic process], in Kidney (PMID 25214260)
- Streptozocin promotes the reaction [[Oxygen deficiency co-treated with Blood Glucose deficiency] results in increased positive regulation of apoptotic process], in Myocytes, Cardiac (PMID 30611788)
- TNF protein promotes the reaction [[Oxygen deficiency co-treated with Blood Glucose deficiency] results in increased positive regulation of apoptotic process], in Liver (PMID 24898700)
- [Oxygen deficiency co-treated with Blood Glucose deficiency] results in increased positive regulation of astrocyte activation, in Hippocampus (PMID 34174262)
- Prasugrel Hydrochloride inhibits the reaction [[Oxygen deficiency co-treated with Blood Glucose deficiency] results in increased positive regulation of astrocyte activation], in Hippocampus (PMID 34174262)
- [Oxygen deficiency co-treated with Blood Glucose deficiency] results in decreased positive regulation of ATP biosynthetic process, in Serum (PMID 25214260)
- [Oxygen deficiency co-treated with Blood Glucose deficiency] results in increased positive regulation of collagen biosynthetic process, in Myocytes, Cardiac (PMID 30611788)
- [Oxygen deficiency co-treated with Blood Glucose deficiency] results in increased positive regulation of collagen biosynthetic process, in Myocardium (PMID 34355838)
- Streptozocin promotes the reaction [[Oxygen deficiency co-treated with Blood Glucose deficiency] results in increased positive regulation of collagen biosynthetic process], in Myocytes, Cardiac (PMID 30611788)
- [Antagomirs results in decreased expression of MIR205 mRNA] inhibits the reaction [[Oxygen deficiency co-treated with Blood Glucose deficiency] results in increased positive regulation of cytolysis], in Myocardium (PMID 34078833)
- [Antagomirs results in decreased expression of MIR205 mRNA] promotes the reaction [Remifentanil inhibits the reaction [[Oxygen deficiency co-treated with Blood Glucose deficiency] results in increased positive regulation of cytolysis]], in Myocardium (PMID 34078833)
- [Antagomirs results in decreased expression of MIR30C1 mRNA] promotes the reaction [[[Oxygen deficiency co-treated with Blood Glucose deficiency] co-treated with [Oxygen co-treated with Blood Glucose]] results in increased positive regulation of cytolysis], in Myocardium (PMID 34217758)
- MIR30C1 mRNA inhibits the reaction [[[Oxygen deficiency co-treated with Blood Glucose deficiency] co-treated with [Oxygen co-treated with Blood Glucose]] results in increased positive regulation of cytolysis], in Myocardium (PMID 34217758)
- [[Oxygen deficiency co-treated with Blood Glucose deficiency] co-treated with [Oxygen co-treated with Blood Glucose]] results in increased positive regulation of cytolysis, in Myocardium (PMID 34217758)
- [Oxygen deficiency co-treated with Blood Glucose deficiency] results in increased positive regulation of cytolysis, in Myocardium (PMID 34078833)
- Remifentanil inhibits the reaction [[Oxygen deficiency co-treated with Blood Glucose deficiency] results in increased positive regulation of cytolysis], in Myocardium (PMID 34078833)
- [Blood Glucose deficiency co-treated with Oxygen deficiency] results in increased positive regulation of glial cell proliferation, in Ileum, Enteric Nervous System, Neuroglia (PMID 29427784)
- [[Blood Glucose deficiency co-treated with Oxygen deficiency] results in increased positive regulation of glial cell proliferation] which results in increased expression of GFAP protein, in Ileum, Enteric Nervous System, Neuroglia (PMID 29427784)
- Resveratrol inhibits the reaction [[Blood Glucose deficiency co-treated with Oxygen deficiency] results in increased positive regulation of glial cell proliferation], in Ileum, Enteric Nervous System, Neuroglia (PMID 29427784)
- Resveratrol inhibits the reaction [[[Blood Glucose deficiency co-treated with Oxygen deficiency] results in increased positive regulation of glial cell proliferation] which results in increased expression of GFAP protein], in Ileum, Enteric Nervous System, Neuroglia (PMID 29427784)
- [Hypoglycemic Agents results in increased positive regulation of glucokinase activity] which results in decreased abundance of Blood Glucose, in Plasma (PMID 33642517)
- 3-nitropropionic acid inhibits the reaction [[Oxygen deficiency co-treated with Blood Glucose deficiency] results in increased positive regulation of glutamate secretion], in Hippocampus (PMID 29045497)
- 3-nitropropionic acid inhibits the reaction [[Oxygen deficiency co-treated with Blood Glucose deficiency] results in increased positive regulation of glutamate secretion], in Frontal Lobe (PMID 29045497)
- Acetylcysteine inhibits the reaction [[Oxygen deficiency co-treated with Blood Glucose deficiency] results in increased positive regulation of glutamate secretion], in Hippocampus (PMID 29045497)
- Acetylcysteine inhibits the reaction [[Oxygen deficiency co-treated with Blood Glucose deficiency] results in increased positive regulation of glutamate secretion], in Frontal Lobe (PMID 29045497)
- Ceftriaxone inhibits the reaction [[Oxygen deficiency co-treated with Blood Glucose deficiency] results in increased positive regulation of glutamate secretion], in Hippocampus (PMID 29045497)
- Ceftriaxone inhibits the reaction [[Oxygen deficiency co-treated with Blood Glucose deficiency] results in increased positive regulation of glutamate secretion], in Frontal Lobe (PMID 29045497)
- [Oxygen deficiency co-treated with Blood Glucose deficiency] results in increased positive regulation of glutamate secretion, in Hippocampus (PMID 29045497)
- [Oxygen deficiency co-treated with Blood Glucose deficiency] results in increased positive regulation of glutamate secretion, in Frontal Lobe (PMID 29045497)
- Blood Glucose results in increased positive regulation of insulin secretion involved in cellular response to glucose stimulus, in Pancreas (PMID 21183729)
- sarpogrelate inhibits the reaction [Serotonin inhibits the reaction [Blood Glucose results in increased positive regulation of insulin secretion involved in cellular response to glucose stimulus]], in Pancreas (PMID 21183729)
- Serotonin inhibits the reaction [Blood Glucose results in increased positive regulation of insulin secretion involved in cellular response to glucose stimulus], in Pancreas (PMID 21183729)
- [Blood Glucose deficiency co-treated with Oxygen deficiency] results in increased positive regulation of leukocyte adhesion to vascular endothelial cell, in Pia Mater, Microvessels (PMID 22557973)
- chelerythrine inhibits the reaction [Quercetin inhibits the reaction [[Blood Glucose deficiency co-treated with Oxygen deficiency] results in increased positive regulation of leukocyte adhesion to vascular endothelial cell]], in Pia Mater, Microvessels (PMID 22557973)
- Quercetin inhibits the reaction [[Blood Glucose deficiency co-treated with Oxygen deficiency] results in increased positive regulation of leukocyte adhesion to vascular endothelial cell], in Pia Mater, Microvessels (PMID 22557973)
- tyrphostin 47 inhibits the reaction [Quercetin inhibits the reaction [[Blood Glucose deficiency co-treated with Oxygen deficiency] results in increased positive regulation of leukocyte adhesion to vascular endothelial cell]], in Pia Mater, Microvessels (PMID 22557973)
- 1-(3,4-dihydroxyphenyl)-3-(2-methoxyphenyl)prop-2-en-1-one inhibits the reaction [[Oxygen deficiency co-treated with Blood Glucose deficiency] results in increased positive regulation of macrophage chemotaxis], in Retina (PMID 28063877)
- [Oxygen deficiency co-treated with Blood Glucose deficiency] results in increased positive regulation of macrophage chemotaxis, in Retina (PMID 28063877)
- [Blood Glucose deficiency co-treated with Oxygen deficiency] results in increased positive regulation of microglial cell activation, in Hippocampus (PMID 29560022)
- [[Blood Glucose deficiency co-treated with Oxygen deficiency] results in increased positive regulation of microglial cell activation] which results in increased expression of AIF1 protein, in Hippocampus (PMID 29560022)
- HU 308 inhibits the reaction [[Blood Glucose deficiency co-treated with Oxygen deficiency] results in increased positive regulation of microglial cell activation], in Hippocampus (PMID 29560022)
- HU 308 inhibits the reaction [[[Blood Glucose deficiency co-treated with Oxygen deficiency] results in increased positive regulation of microglial cell activation] which results in increased expression of AIF1 protein], in Hippocampus (PMID 29560022)
- iodopravadoline inhibits the reaction [peoniflorin inhibits the reaction [[Blood Glucose deficiency co-treated with Oxygen deficiency] results in increased positive regulation of microglial cell activation]], in Hippocampus (PMID 29560022)
- iodopravadoline inhibits the reaction [peoniflorin inhibits the reaction [[[Blood Glucose deficiency co-treated with Oxygen deficiency] results in increased positive regulation of microglial cell activation] which results in increased expression of AIF1 protein]], in Hippocampus (PMID 29560022)
- [Oxygen deficiency co-treated with Blood Glucose deficiency] results in increased positive regulation of microglial cell activation, in CA1 Region, Hippocampal (PMID 25727173)
- [Oxygen deficiency co-treated with Blood Glucose deficiency] results in increased positive regulation of microglial cell activation, in Dentate Gyrus (PMID 25727173)
- peoniflorin inhibits the reaction [[Blood Glucose deficiency co-treated with Oxygen deficiency] results in increased positive regulation of microglial cell activation], in Hippocampus (PMID 29560022)
- peoniflorin inhibits the reaction [[[Blood Glucose deficiency co-treated with Oxygen deficiency] results in increased positive regulation of microglial cell activation] which results in increased expression of AIF1 protein], in Hippocampus (PMID 29560022)
- Resveratrol inhibits the reaction [[Oxygen deficiency co-treated with Blood Glucose deficiency] results in increased positive regulation of microglial cell activation], in CA1 Region, Hippocampal (PMID 25727173)
- 5-chloro-2-(3-(4-phenyl-3,6-dihydro-1(2H)-pyridinyl)propyl)-4(3H)-quinazolinone inhibits the reaction [[Oxygen deficiency co-treated with Blood Glucose deficiency] results in increased positive regulation of NAD+ ADP-ribosyltransferase activity], in Cerebral Cortex (PMID 15075382)
- 5-chloro-2-(3-(4-phenyl-3,6-dihydro-1(2H)-pyridinyl)propyl)-4(3H)-quinazolinone inhibits the reaction [[Oxygen deficiency co-treated with Blood Glucose deficiency] results in increased positive regulation of NAD+ ADP-ribosyltransferase activity], in Corpus Striatum (PMID 15075382)
- 5-chloro-2-(3-(4-phenyl-3,6-dihydro-1(2H)-pyridinyl)propyl)-4(3H)-quinazolinone inhibits the reaction [[[Oxygen deficiency co-treated with Blood Glucose deficiency] results in increased positive regulation of NAD+ ADP-ribosyltransferase activity] which results in decreased abundance of NAD], in Cerebral Cortex (PMID 15075382)
- 5-chloro-2-(3-(4-phenyl-3,6-dihydro-1(2H)-pyridinyl)propyl)-4(3H)-quinazolinone inhibits the reaction [[[Oxygen deficiency co-treated with Blood Glucose deficiency] results in increased positive regulation of NAD+ ADP-ribosyltransferase activity] which results in decreased abundance of NAD], in Corpus Striatum (PMID 15075382)
- 5-chloro-2-(3-(4-phenyl-3,6-dihydro-1(2H)-pyridinyl)propyl)-4(3H)-quinazolinone inhibits the reaction [[[Oxygen deficiency co-treated with Blood Glucose deficiency] results in increased positive regulation of NAD+ ADP-ribosyltransferase activity] which results in increased abundance of Poly Adenosine Diphosphate Ribose], in Cerebral Cortex (PMID 15075382)
- necrostatin-1 inhibits the reaction [[Oxygen deficiency co-treated with Blood Glucose deficiency] results in increased positive regulation of NAD+ ADP-ribosyltransferase activity], in Intestinal Mucosa (PMID 29605020)
- necrostatin-1 promotes the reaction [N-(oxo-5,6-dihydrophenanthridin-2-yl)-N,N-dimethylacetamide hydrochloride inhibits the reaction [[Oxygen deficiency co-treated with Blood Glucose deficiency] results in increased positive regulation of NAD+ ADP-ribosyltransferase activity]], in Intestinal Mucosa (PMID 29605020)
- N-(oxo-5,6-dihydrophenanthridin-2-yl)-N,N-dimethylacetamide hydrochloride inhibits the reaction [[Oxygen deficiency co-treated with Blood Glucose deficiency] results in increased positive regulation of NAD+ ADP-ribosyltransferase activity], in Intestinal Mucosa (PMID 29605020)
- [Oxygen deficiency co-treated with Blood Glucose deficiency] results in increased positive regulation of NAD+ ADP-ribosyltransferase activity, in Cerebral Cortex (PMID 15075382)
- [Oxygen deficiency co-treated with Blood Glucose deficiency] results in increased positive regulation of NAD+ ADP-ribosyltransferase activity, in Corpus Striatum (PMID 15075382)
- [Oxygen deficiency co-treated with Blood Glucose deficiency] results in increased positive regulation of NAD+ ADP-ribosyltransferase activity, in Intestinal Mucosa (PMID 29605020)
- [[Oxygen deficiency co-treated with Blood Glucose deficiency] results in increased positive regulation of NAD+ ADP-ribosyltransferase activity] which results in decreased abundance of NAD, in Cerebral Cortex (PMID 15075382)
- [[Oxygen deficiency co-treated with Blood Glucose deficiency] results in increased positive regulation of NAD+ ADP-ribosyltransferase activity] which results in decreased abundance of NAD, in Corpus Striatum (PMID 15075382)
- [[Oxygen deficiency co-treated with Blood Glucose deficiency] results in increased positive regulation of NAD+ ADP-ribosyltransferase activity] which results in increased abundance of Poly Adenosine Diphosphate Ribose, in Cerebral Cortex (PMID 15075382)
- [[Oxygen deficiency co-treated with Blood Glucose deficiency] results in increased positive regulation of NAD+ ADP-ribosyltransferase activity] which results in increased abundance of Poly Adenosine Diphosphate Ribose, in Corpus Striatum (PMID 15075382)
- cardamonin inhibits the reaction [[Oxygen deficiency co-treated with Blood Glucose deficiency] results in increased positive regulation of necrotic cell death], in Liver, Hepatocytes (PMID 28966130)
- [Oxygen deficiency co-treated with Blood Glucose deficiency] results in increased positive regulation of necrotic cell death, in Hepatocytes (PMID 24058562)
- [Oxygen deficiency co-treated with Blood Glucose deficiency] results in increased positive regulation of necrotic cell death, in Myocardium (PMID 21113057)
- [Oxygen deficiency co-treated with Blood Glucose deficiency] results in increased positive regulation of necrotic cell death, in Liver, Hepatocytes (PMID 28966130)
- sodium bisulfide inhibits the reaction [[Oxygen deficiency co-treated with Blood Glucose deficiency] results in increased positive regulation of necrotic cell death], in Hepatocytes (PMID 24058562)
- 1-(3,4-dihydroxyphenyl)-3-(2-methoxyphenyl)prop-2-en-1-one inhibits the reaction [[Oxygen deficiency co-treated with Blood Glucose deficiency] results in increased positive regulation of neuron apoptotic process], in Retinal Ganglion Cells (PMID 28063877)
- [Oxygen deficiency co-treated with Blood Glucose deficiency] results in increased positive regulation of neuron apoptotic process, in Retinal Ganglion Cells (PMID 28063877)
- bisphenol A diglycidyl ether inhibits the reaction [Ursolic Acid inhibits the reaction [[Oxygen deficiency co-treated with Blood Glucose deficiency] results in increased positive regulation of neuron death]], in Cerebral Cortex (PMID 27274199)
- [Blood Glucose deficiency co-treated with Oxygen deficiency] results in increased positive regulation of neuron death, in Ileum, Enteric Nervous System (PMID 29427784)
- [Blood Glucose deficiency co-treated with Oxygen deficiency] results in increased positive regulation of neuron death, in CA1 Region, Hippocampal (PMID 29560022)
- [Blood Glucose deficiency co-treated with Oxygen deficiency] results in increased positive regulation of neuron death, in Entorhinal Cortex (PMID 29560022)
- HU 308 inhibits the reaction [[Blood Glucose deficiency co-treated with Oxygen deficiency] results in increased positive regulation of neuron death], in CA1 Region, Hippocampal (PMID 29560022)
- HU 308 inhibits the reaction [[Blood Glucose deficiency co-treated with Oxygen deficiency] results in increased positive regulation of neuron death], in Entorhinal Cortex (PMID 29560022)
- iodopravadoline inhibits the reaction [peoniflorin inhibits the reaction [[Blood Glucose deficiency co-treated with Oxygen deficiency] results in increased positive regulation of neuron death]], in CA1 Region, Hippocampal (PMID 29560022)
- iodopravadoline inhibits the reaction [peoniflorin inhibits the reaction [[Blood Glucose deficiency co-treated with Oxygen deficiency] results in increased positive regulation of neuron death]], in Entorhinal Cortex (PMID 29560022)
- [Oxygen deficiency co-treated with Blood Glucose deficiency] results in increased positive regulation of neuron death, in CA1 Region, Hippocampal (PMID 25727173, 34174262)
- [Oxygen deficiency co-treated with Blood Glucose deficiency] results in increased positive regulation of neuron death, in Cerebral Cortex (PMID 27274199)
- peoniflorin inhibits the reaction [[Blood Glucose deficiency co-treated with Oxygen deficiency] results in increased positive regulation of neuron death], in CA1 Region, Hippocampal (PMID 29560022)
- peoniflorin inhibits the reaction [[Blood Glucose deficiency co-treated with Oxygen deficiency] results in increased positive regulation of neuron death], in Entorhinal Cortex (PMID 29560022)
- Prasugrel Hydrochloride inhibits the reaction [[Oxygen deficiency co-treated with Blood Glucose deficiency] results in increased positive regulation of neuron death], in CA1 Region, Hippocampal (PMID 34174262)
- Resveratrol inhibits the reaction [[Blood Glucose deficiency co-treated with Oxygen deficiency] results in increased positive regulation of neuron death], in Ileum, Enteric Nervous System (PMID 29427784)
- Resveratrol inhibits the reaction [[Oxygen deficiency co-treated with Blood Glucose deficiency] results in increased positive regulation of neuron death], in CA1 Region, Hippocampal (PMID 25727173)
- Ursolic Acid inhibits the reaction [[Oxygen deficiency co-treated with Blood Glucose deficiency] results in increased positive regulation of neuron death], in Cerebral Cortex (PMID 27274199)
- [Blood Glucose deficiency co-treated with Oxygen deficiency] results in increased positive regulation of neuron differentiation, in Ileum, Enteric Nervous System, Neurons (PMID 29427784)
- [[Blood Glucose deficiency co-treated with Oxygen deficiency] results in increased positive regulation of neuron differentiation] which results in increased expression of NOS1 protein, in Ileum, Enteric Nervous System, Neurons (PMID 29427784)
- [Blood Glucose deficiency co-treated with Oxygen deficiency] results in increased positive regulation of nitric oxide biosynthetic process, in Hippocampus (PMID 29560022)
